# vomilenine reductase
EC 1.5.1.32
Class: Oxidoreductases > Acting on the CH-NH group of donors > With NAD+ or NADP+ as acceptor
Systematic name: 1,2-dihydrovomilenine:NADP+ oxidoreductase

Reaction
- 1,2-dihydrovomilenine + NADP+ = vomilenine + NADPH + H+

Reactions in KEGG
- 1,2-Dihydrovomilenine + NADP+ <=> Vomilenine + NADPH + H+ (R05878)

Substrates
- 1,2-dihydrovomilenine; NADP+

Products
- vomilenine; NADPH; H+

Pathways
- Indole alkaloid biosynthesis (map00901)
- Metabolic pathways (map01100)
- Biosynthesis of secondary metabolites (map01110)

Comment
- Forms part of the ajmaline biosynthesis pathway.

Orthologs
- vomilenine reductase (VR, K27777)

History
- EC 1.5.1.32 created 2002

References
- von Schumann G et al. Vomilenine reductase--a novel enzyme catalyzing a crucial step in the biosynthesis of the therapeutically applied antiarrhythmic alkaloid ajmaline. Bioorg Med Chem 10:1913-8 (2002) PMID:11937349
